Phospholipid metabolism in Streptococcus thermophilus (strain CNRZ 1066)

Class: Lipid metabolism

Member: Phosphate acyltransferase, gene plsX (str0028), UniProt Q5M208, EC 2.3.1.274
  a fatty acyl-[ACP] + phosphate = an acyl phosphate + holo-[ACP] [RHEA:42292]
  Location: Cytoplasm
  Evidence for the pathway: by sequence model
Member: Glycerol-3-phosphate acyltransferase, gene plsY (str0587), UniProt Q5M0R8, EC 2.3.1.275
  an acyl phosphate + sn-glycerol 3-phosphate = a 1-acyl-sn-glycero-3-phosphate + phosphate [RHEA:34075]
  Location: Cell membrane; Multi-pass membrane protein
  Evidence for the pathway: by sequence model
